Relations of Homo sapiens ZNF646 in Comparative Toxicogenomics Database, through Pathway Commons
Gene-to-gene relations here were derived automatically, often by joining two papers through a shared chemical. They need not mean that one gene acts on the other.

ZNF646 is affected by 2,3,7,8-tetrachlorodibenzodioxine [PMID 26238291]; 2-palmitoylglycerol [PMID 37199045]; CGP 52608 [PMID 28238834]; N(alpha)-methyl-L-tryptophan [PMID 31054353]; atrazine [PMID 22378314]; butanal [PMID 26079696]; diazinon [PMID 22964155]; dicrotophos [PMID 28302478]; doxorubicin [PMID 29803840]; urethane [PMID 28818685]; valproic acid [PMID 29154799].
ZNF646 is in a complex with RORA.